xyloglucan glycosyltransferase 4
KEGG ortholog K20887
Symbol: CSLC4
EC: 2.4.1.-

[Functional classification]
- KEGG Orthology (KO) > Brite Hierarchies > Protein families: metabolism > Glycosyltransferases
- Glycosyltransferases > Polysaccharide > Structural polysaccharide

[Genes in model organisms]
- Arabidopsis thaliana (thale cress): CSLC04

[Cross-references]
- CAZy: GT2

[References]
- Chou YH et al. Protein-protein interactions among xyloglucan-synthesizing enzymes and formation of Golgi-localized multiprotein complexes. Plant Cell Physiol 56:255-67 (2015) PMID:25392066
